Candidate Homo sapiens genes, from OCR of the figure and alias matching: FUNDC1, MCU, TSPO, REEP2, REEP1

Caption: Ca2+ transfer in endoplasmic reticulum (ER), mitochondria, and mitochondria-associated ER membranes (MAMs). (A) Ca2+ transfer in physiology. Sarco/endoplasmic reticulum Ca2+-ATPase (SERCA) is responsible for transporting Ca2+ from the cytoplasm into the ER. The inositol 1,4,5-trisphosphate receptor (IP3R)-glucose-regulated protein 75 (GRP75)-voltage-dependent anion channel (VDAC) complex helps maintain MAM structure and facilitates Ca2+ uptake by the outer mitochondrial membrane (OMM). Sigma-1 receptor (Sig-1R) forms a Ca2+-sensitive complex with immunoglobulin heavy chain binding protein (BiP), aiding in the transmission of Ca2+ signals from the ER to the mitochondria by stabilizing IP3R3. FUN14 domain containing 1 (FUNDC1) interacts with IP3R2 to form a protein bridge connecting the ER and mitochondria, participating in Ca2+ transfer from the ER to the mitochondria and the formation of MAM. Ca2+ can only enter the inner mitochondrial membrane (IMM) through mitochondrial Ca2+ uniporter (MCU) with lower Ca2+ affinity. (B) The Ca2+ homeostasis and therapy targets in colorectal cancer (CRC). During the development of CRC, SERCA2 expression significantly increases while SERCA3 expression decreases. Resveratrol, paclitaxel, and dihydroartemisinin (DHA) can reduce SERCA activity. In CRC cells undergoing anti-cancer treatment, p53 accumulates and interacts directly with the SERCA pump to regulate Ca2+ homeostasis and enhance Ca2+ transport to the mitochondria. α-hederin induces paraptosis in CRC by increasing the expression of IP3R and activating the Ca2+ signaling pathway. Overexpression of IP3R3 inhibits apoptosis in CRC cells. Remimazolam targets translocator protein (TSPO) to inhibit the TSPO/VDAC pathway, leading to increased apoptosis in CRC cells. Erastin induces apoptosis by binding to VDAC. Etoposide-induced protein 2.4 (EI24) interacts with VDAC2, enhancing Ca2+ flux from the ER to mitochondria, promoting DNA damage-induced apoptosis. VDAC1 is overexpressed in CRC. Sulindac sulfone induces apoptosis in human CRC cells by binding to VDAC1/2. MCU protein levels are significantly increased in CRC. The inhibitory effect of miR-138-5p on MCU is highlighted in CRC. The orange figure indicates overexpression. The blue figure indicates underexpression
Paper: The role of mitochondria-endoplasmic reticulum crosstalk in colorectal cancer. Lanshu Xiao, et al. Genes Dis. 2026 Jan;13(1). PMC12509762, F2
Pathway figure: Ca2+ transfer in endoplasmic reticulum (ER), mitochondria, and mitochondria-associated ER membranes (MAMs)
